Caption: Schematic illustrating potential mechanism of action of KIN-281. Inhibition of BMX by the compound may be responsible for suppressing STAT3 activation through the PI3K pathway without affecting AKT. STAT3 activation leads to eIF2A phosphorylation and autophagy.
Paper: Small molecules inhibit STAT3 activation, autophagy, and cancer cell anchorage-independent growth. Donghui Zhou, et al. Bioorg Med Chem. 2017 Jun 15;25(12):2995-3005. PMC6668347, F6
Pathway figure: Schematic illustrating potential mechanism of action of KIN-281
